Curated chemical-gene interactions, Comparative Toxicogenomics Database
Organism: Cavia porcellus

Effects on cell and tissue processes:
- the compound results in increased learning (PMID 2029619)

Compound: sabeluzole (MeSH C055163)
